Level of organisation: Tissue
Organ: eggshell
Component: object eggshell (UBERON:0005079), action decreased
Upstream events: Reduction, Ca and HCO3 transport to shell gland
Downstream events: N/A, Reproductive failure

Name: Reduction, Eggshell thickness
Key event 106, AOP-Wiki

Part of:
- Cyclooxygenase inhibition leading reproductive failure (AOP 28, as key event)